Curated chemical-gene interactions, Comparative Toxicogenomics Database
Organism: Homo sapiens

The compound results in decreased activity of protein:
- CES1 (PMID 37716419)
- CYP2D6 (PMID 31707106)

Interactions in context:
- [the compound results in decreased activity of CES1 protein] which results in decreased metabolism of Oseltamivir (PMID 37716419)

Compound: hirsutine (MeSH C038369)
